Organism: Escherichia coli K-12 MG1655
Source: ECMDB

Proteins
Glutamate racemase (murI, b3967, P22634); Glutamate/aspartate periplasmic-binding protein (gltI, b0655, P37902); Glutamate/aspartate transport ATP-binding protein gltL (gltL, b0652, P0AAG3); Glutamate/aspartate transport system permease protein gltJ (gltJ, b0654, P0AER3); Glutamate/aspartate transport system permease protein gltK (gltK, b0653, P0AER5); Glutaminase 1 (glsA1, b0485, P77454); Glutaminase 2 (glsA2, b1524, P0A6W0); Glutamine synthetase (glnA, b3870, P0A9C5); Glutamine transport ATP-binding protein glnQ (glnQ, b0809, P10346); Glutamine transport system permease protein glnP (glnP, b0810, P0AEQ6); Glutamine-binding periplasmic protein (glnH, b0811, P0AEQ3); Proton glutamate symport protein (gltP, b4077, P21345); Sodium/glutamate symport carrier protein (gltS, b3653, P0AER8); UDP-N-acetylmuramate--L-alanine ligase (murC, b0091, P17952); UDP-N-acetylmuramoylalanine--D-glutamate ligase (murD, b0088, P14900)

Metabolites
ADP; Adenosine tetraphosphate; Adenosine triphosphate; Ammonia; Ammonium; D-Glutamic acid; D-Glutamine; Hydrogen ion; L-Alanine; L-Glutamate; L-Glutamine; Oxoglutaric acid; Phosphate; Pyrrolidonecarboxylic acid; Sodium; UDP-N-Acetylmuraminate; UDP-N-Acetylmuramoyl-L-alanine; UDP-N-Acetylmuramoyl-L-alanyl-D-glutamate; Water; alpha-Ketoglutarate

Reactions of these enzymes among the pathway's metabolites
1. Adenosine triphosphate + L-Glutamine + Ammonia => Adenosine diphosphate + Phosphate + L-Glutamine; enzyme: Glutamine synthetase (glnA)
2. L-Glutamine + Adenosine triphosphate + Water => Adenosine diphosphate + Phosphate + Hydrogen ion + L-Glutamine + ADP; enzyme: Glutamine transport ATP-binding protein glnQ (glnQ), Glutamine transport system permease protein glnP (glnP), Glutamine-binding periplasmic protein (glnH)
3. L-Glutamine + Water => L-Glutamate + Ammonia (R00256; PMID 22102590); enzyme: Glutaminase 1 (glsA1), Glutaminase 2 (glsA2)
4. L-Glutamate <=> D-Glutamic acid (R00260); enzyme: Glutamate racemase (murI)
5. D-Glutamic acid <=> L-Glutamate; enzyme: Glutamate racemase (murI)
6. D-glutamine + Water => D-Glutamic acid + Ammonia; enzyme: Glutaminase 1 (glsA1), Glutaminase 2 (glsA2)
7. UDP-N-acetylmuraminate + Adenosine triphosphate + L-Alanine + UDP-N-Acetylmuraminate => UDP-N-Acetylmuramoyl-L-alanine + Adenosine diphosphate + Phosphate + ADP; enzyme: UDP-N-acetylmuramate--L-alanine ligase (murC)
8. UDP-N-Acetylmuramoyl-L-alanine + Adenosine triphosphate + D-Glutamic acid => Adenosine diphosphate + Phosphate + UDP-N-acetylmuramoyl-L-alanyl-D-glutamate + ADP + UDP-N-Acetylmuramoyl-L-alanyl-D-glutamate; enzyme: UDP-N-acetylmuramoylalanine--D-glutamate ligase (murD)
9. UDP-N-acetylmuramoyl-L-alanine + Adenosine triphosphate + D-Glutamic acid => Adenosine diphosphate + Phosphate + UDP-N-acetylmuramoyl-L-alanyl-D-glutamate; enzyme: UDP-N-acetylmuramoylalanine--D-glutamate ligase (murD)
10. UDP-N-acetylmuraminate + Adenosine triphosphate + L-Alanine => UDP-N-acetylmuramoyl-L-alanine + Adenosine diphosphate + Phosphate; enzyme: UDP-N-acetylmuramate--L-alanine ligase (murC)

Pathway: D-Glutamine and D-glutamate metabolism (PW000769, ec00471)